Drug: Dimecrotic acid (INN)
KEGG drug D07846
Also called: Molnia (TN)

[Properties]
  Formula: C12H14O4
  Exact mass: 222.0892
  Mol weight: 222.24

[Efficacy]
  Choleretic

[Comment]
  Chemical structure group: DG02940

[Cross-references]
  CAS: 7706-67-4
  PubChem: 96024543
  LigandBox: D07846
  J-GLOBAL: J8.964H
